bisphenol A
Salvelinus alpinus, Comparative Toxicogenomics Database, MeSH C006780

Bisphenol A binds to protein:
- SHBG (PMID 15556074)

Interactions in context:
- bisphenol A inhibits the reaction [Estradiol binds to SHBG protein] (PMID 15556074)
